Automatic matches of the figure's words to Homo sapiens gene names (unchecked): GPER1, TIRAP, TLR7, TLR2, TLR4, MYD88, TRAF6, BAX

Caption: Neuroprotective mechanisms of NAS. NAS exerts neuroprotective effects through multiple pathways. The mechanisms are as follows: black arrows indicate the direct effects of anesthetics on immature neurons, while red arrows represent subsequent effects induced by the inhibition of related signaling pathways. NAS interacts with TLR2, TLR4, and TLR7 and their adaptor proteins to reduce the production of inflammatory factors, thereby alleviating neuronal inflammation. NAS also regulates the synthesis of mBDNF through receptors such as GPER1, ERα/β, and PXR. mBDNF activates MEK/ERK, PI3 K/AKT, and PLCγ/PKC signaling pathways through TrkA/B receptors, inhibiting ROS production, alleviating mitochondrial dysfunction, reducing neuronal apoptosis, enhancing neurotransmitter release, and activating NMDAR to promote LTP formation, thus increasing synaptic plasticity. Additionally, NAS may exert anesthetic effects by modulating GABAARs and Ca2⁺ while enhancing neuronal regeneration to further protect the nervous system. NAS, DEX, and EPO reduce neuroinflammation and exhibit anti-apoptotic and neuroprotective effects through the BDNF/TrkB pathway, while Clobenpropit, Edaravone, and Doxycycline act through the BDNF/PI3 K pathway. Melatonin increases BDNF production through Nrf2, while L-Ca, Curcumin, and Resveratrol reduce oxidative stress, and Etanercept reduces the production of inflammatory factors
Paper: From neurotoxicity to neuroprotection: Rethinking GABAAR-targeting anesthetics. Yubao Li, et al. Cell Biol Toxicol. 2025 Jun 14;41(1). PMC12167312, F3
Pathway figure: Neuroprotective mechanisms of NAS
